A drug

[Properties]
Component: Hydralazine hydrochloride, Isosorbide dinitrate

[Efficacy]
Vasodilator (peripheral)

The drug described above: Hydralazine hydrochloride and isosorbide dinitrate
KEGG drug D10209
Also called: Bidil (TN)

[Products]
BIDIL (Azurity); ISOSORBIDE DINITRATE AND HYDRALAZINE HYDROCHLORIDE (A2A Integrated Pharmaceuticals)

[Classification]
USP drug classification > Cardiovascular Agents > Cardiovascular Agents, Combinations > Hydralazine Hydrochloride/ Isosorbide Dinitrate
Pharmacogenomic biomarkers [br08341.html] > Polymorphisms and mutations affecting drug response

[Comment]
Treatment of heart failure
Product: D10209<US>

[Cross-references]
PubChem: 163312240
